Organism: Homo sapiens

Regulation collected from pathway and interaction resources:
1. PEX10 (Peroxisome biogenesis factor 10) inhibits [this gene product] [HINT, HPRD, Lit-BM-17, MPPI, Wang; PMID 10562279, 10837480, 12096124]
2. BIRC6+RPS27A complex activates [this gene product] [SIGNOR; PMID 34199813]
3. BIRC6+UBA52 complex activates [this gene product] [SIGNOR; PMID 34199813]
4. BIRC6+UBB complex activates [this gene product] [SIGNOR; PMID 34199813]
5. BIRC6+UBC complex activates [this gene product] [SIGNOR; PMID 34199813]
6. RPS27A+UBE2A complex activates [this gene product] [SIGNOR; PMID 34199813]
7. RPS27A+UBE2B complex activates [this gene product] [SIGNOR; PMID 34199813]
8. RPS27A+UBE2C complex activates [this gene product] [SIGNOR; PMID 34199813]
9. RPS27A+UBE2D1 complex activates [this gene product] [SIGNOR; PMID 34199813]
10. RPS27A+UBE2D2 complex activates [this gene product] [SIGNOR; PMID 34199813]
11. RPS27A+UBE2D3 complex activates [this gene product] [SIGNOR; PMID 34199813]
12. RPS27A+UBE2D4 complex activates [this gene product] [SIGNOR; PMID 34199813]
13. RPS27A+UBE2E1 complex activates [this gene product] [SIGNOR; PMID 34199813]
14. RPS27A+UBE2E2 complex activates [this gene product] [SIGNOR; PMID 34199813]
15. RPS27A+UBE2E3 complex activates [this gene product] [SIGNOR; PMID 34199813]
16. RPS27A+UBE2G1 complex activates [this gene product] [SIGNOR; PMID 34199813]
17. RPS27A+UBE2G2 complex activates [this gene product] [SIGNOR; PMID 34199813]
18. RPS27A+UBE2H complex activates [this gene product] [SIGNOR; PMID 34199813]
19. RPS27A+UBE2I complex activates [this gene product] [SIGNOR; PMID 34199813]
20. RPS27A+UBE2J1 complex activates [this gene product] [SIGNOR; PMID 34199813]
21. RPS27A+UBE2J2 complex activates [this gene product] [SIGNOR; PMID 34199813]
22. RPS27A+UBE2K complex activates [this gene product] [SIGNOR; PMID 34199813]
23. RPS27A+UBE2L3 complex activates [this gene product] [SIGNOR; PMID 34199813]
24. RPS27A+UBE2L5 complex activates [this gene product] [SIGNOR; PMID 34199813]
25. RPS27A+UBE2L6 complex activates [this gene product] [SIGNOR; PMID 34199813]
26. RPS27A+UBE2M complex activates [this gene product] [SIGNOR; PMID 34199813]
27. RPS27A+UBE2N complex activates [this gene product] [SIGNOR; PMID 34199813]
28. RPS27A+UBE2NL complex activates [this gene product] [SIGNOR; PMID 34199813]
29. RPS27A+UBE2Q1 complex activates [this gene product] [SIGNOR; PMID 34199813]
30. RPS27A+UBE2Q2 complex activates [this gene product] [SIGNOR; PMID 34199813]
31. RPS27A+UBE2R2 complex activates [this gene product] [SIGNOR; PMID 34199813]
32. RPS27A+UBE2S complex activates [this gene product] [SIGNOR; PMID 34199813]
33. RPS27A+UBE2T complex activates [this gene product] [SIGNOR; PMID 34199813]
34. RPS27A+UBE2U complex activates [this gene product] [SIGNOR; PMID 34199813]
35. RPS27A+UBE2V1 complex activates [this gene product] [SIGNOR; PMID 34199813]
36. RPS27A+UBE2V2 complex activates [this gene product] [SIGNOR; PMID 34199813]
37. RPS27A+UBE2W complex activates [this gene product] [SIGNOR; PMID 34199813]
38. RPS27A+UBE2Z complex activates [this gene product] [SIGNOR; PMID 34199813]
39. UBA52+UBE2A complex activates [this gene product] [SIGNOR; PMID 34199813]
40. UBA52+UBE2B complex activates [this gene product] [SIGNOR; PMID 34199813]
41. UBA52+UBE2C complex activates [this gene product] [SIGNOR; PMID 34199813]
42. UBA52+UBE2D1 complex activates [this gene product] [SIGNOR; PMID 34199813]
43. UBA52+UBE2D2 complex activates [this gene product] [SIGNOR; PMID 34199813]
44. UBA52+UBE2D3 complex activates [this gene product] [SIGNOR; PMID 34199813]
45. UBA52+UBE2D4 complex activates [this gene product] [SIGNOR; PMID 34199813]
46. UBA52+UBE2E1 complex activates [this gene product] [SIGNOR; PMID 34199813]
47. UBA52+UBE2E2 complex activates [this gene product] [SIGNOR; PMID 34199813]
48. UBA52+UBE2E3 complex activates [this gene product] [SIGNOR; PMID 34199813]
49. UBA52+UBE2G1 complex activates [this gene product] [SIGNOR; PMID 34199813]
50. UBA52+UBE2G2 complex activates [this gene product] [SIGNOR; PMID 34199813]
51. UBA52+UBE2H complex activates [this gene product] [SIGNOR; PMID 34199813]
52. UBA52+UBE2I complex activates [this gene product] [SIGNOR; PMID 34199813]
53. UBA52+UBE2J1 complex activates [this gene product] [SIGNOR; PMID 34199813]
54. UBA52+UBE2J2 complex activates [this gene product] [SIGNOR; PMID 34199813]
55. UBA52+UBE2K complex activates [this gene product] [SIGNOR; PMID 34199813]
56. UBA52+UBE2L3 complex activates [this gene product] [SIGNOR; PMID 34199813]
57. UBA52+UBE2L5 complex activates [this gene product] [SIGNOR; PMID 34199813]
58. UBA52+UBE2L6 complex activates [this gene product] [SIGNOR; PMID 34199813]
59. UBA52+UBE2M complex activates [this gene product] [SIGNOR; PMID 34199813]
60. UBA52+UBE2N complex activates [this gene product] [SIGNOR; PMID 34199813]
61. UBA52+UBE2NL complex activates [this gene product] [SIGNOR; PMID 34199813]
62. UBA52+UBE2Q1 complex activates [this gene product] [SIGNOR; PMID 34199813]
63. UBA52+UBE2Q2 complex activates [this gene product] [SIGNOR; PMID 34199813]
64. UBA52+UBE2R2 complex activates [this gene product] [SIGNOR; PMID 34199813]
65. UBA52+UBE2S complex activates [this gene product] [SIGNOR; PMID 34199813]
66. UBA52+UBE2T complex activates [this gene product] [SIGNOR; PMID 34199813]
67. UBA52+UBE2U complex activates [this gene product] [SIGNOR; PMID 34199813]
68. UBA52+UBE2V1 complex activates [this gene product] [SIGNOR; PMID 34199813]
69. UBA52+UBE2V2 complex activates [this gene product] [SIGNOR; PMID 34199813]
70. UBA52+UBE2W complex activates [this gene product] [SIGNOR; PMID 34199813]
71. UBA52+UBE2Z complex activates [this gene product] [SIGNOR; PMID 34199813]
72. UBB+UBE2A complex activates [this gene product] [SIGNOR; PMID 34199813]
73. UBB+UBE2B complex activates [this gene product] [SIGNOR; PMID 34199813]
74. UBB+UBE2C complex activates [this gene product] [SIGNOR; PMID 34199813]
75. UBB+UBE2D1 complex activates [this gene product] [SIGNOR; PMID 34199813]
76. UBB+UBE2D2 complex activates [this gene product] [SIGNOR; PMID 34199813]
77. UBB+UBE2D3 complex activates [this gene product] [SIGNOR; PMID 34199813]
78. UBB+UBE2D4 complex activates [this gene product] [SIGNOR; PMID 34199813]
79. UBB+UBE2E1 complex activates [this gene product] [SIGNOR; PMID 34199813]
80. UBB+UBE2E2 complex activates [this gene product] [SIGNOR; PMID 34199813]
81. UBB+UBE2E3 complex activates [this gene product] [SIGNOR; PMID 34199813]
82. UBB+UBE2G1 complex activates [this gene product] [SIGNOR; PMID 34199813]
83. UBB+UBE2G2 complex activates [this gene product] [SIGNOR; PMID 34199813]
84. UBB+UBE2H complex activates [this gene product] [SIGNOR; PMID 34199813]
85. UBB+UBE2I complex activates [this gene product] [SIGNOR; PMID 34199813]
86. UBB+UBE2J1 complex activates [this gene product] [SIGNOR; PMID 34199813]
87. UBB+UBE2J2 complex activates [this gene product] [SIGNOR; PMID 34199813]
88. UBB+UBE2K complex activates [this gene product] [SIGNOR; PMID 34199813]
89. UBB+UBE2L3 complex activates [this gene product] [SIGNOR; PMID 34199813]
90. UBB+UBE2L5 complex activates [this gene product] [SIGNOR; PMID 34199813]
91. UBB+UBE2L6 complex activates [this gene product] [SIGNOR; PMID 34199813]
92. UBB+UBE2M complex activates [this gene product] [SIGNOR; PMID 34199813]
93. UBB+UBE2N complex activates [this gene product] [SIGNOR; PMID 34199813]
94. UBB+UBE2NL complex activates [this gene product] [SIGNOR; PMID 34199813]
95. UBB+UBE2Q1 complex activates [this gene product] [SIGNOR; PMID 34199813]
96. UBB+UBE2Q2 complex activates [this gene product] [SIGNOR; PMID 34199813]
97. UBB+UBE2R2 complex activates [this gene product] [SIGNOR; PMID 34199813]
98. UBB+UBE2S complex activates [this gene product] [SIGNOR; PMID 34199813]
99. UBB+UBE2T complex activates [this gene product] [SIGNOR; PMID 34199813]
100. UBB+UBE2U complex activates [this gene product] [SIGNOR; PMID 34199813]
101. UBB+UBE2V1 complex activates [this gene product] [SIGNOR; PMID 34199813]
102. UBB+UBE2V2 complex activates [this gene product] [SIGNOR; PMID 34199813]
103. UBB+UBE2W complex activates [this gene product] [SIGNOR; PMID 34199813]
104. UBB+UBE2Z complex activates [this gene product] [SIGNOR; PMID 34199813]
105. UBC+UBE2A complex activates [this gene product] [SIGNOR; PMID 34199813]
106. UBC+UBE2B complex activates [this gene product] [SIGNOR; PMID 34199813]
107. UBC+UBE2C complex activates [this gene product] [SIGNOR; PMID 34199813]
108. UBC+UBE2D1 complex activates [this gene product] [SIGNOR; PMID 34199813]
109. UBC+UBE2D2 complex activates [this gene product] [SIGNOR; PMID 34199813]
110. UBC+UBE2D3 complex activates [this gene product] [SIGNOR; PMID 34199813]
111. UBC+UBE2D4 complex activates [this gene product] [SIGNOR; PMID 34199813]
112. UBC+UBE2E1 complex activates [this gene product] [SIGNOR; PMID 34199813]
113. UBC+UBE2E2 complex activates [this gene product] [SIGNOR; PMID 34199813]
114. UBC+UBE2E3 complex activates [this gene product] [SIGNOR; PMID 34199813]
115. UBC+UBE2G1 complex activates [this gene product] [SIGNOR; PMID 34199813]
116. UBC+UBE2G2 complex activates [this gene product] [SIGNOR; PMID 34199813]
117. UBC+UBE2H complex activates [this gene product] [SIGNOR; PMID 34199813]
118. UBC+UBE2I complex activates [this gene product] [SIGNOR; PMID 34199813]
119. UBC+UBE2J1 complex activates [this gene product] [SIGNOR; PMID 34199813]
120. UBC+UBE2J2 complex activates [this gene product] [SIGNOR; PMID 34199813]
121. UBC+UBE2K complex activates [this gene product] [SIGNOR; PMID 34199813]
122. UBC+UBE2L3 complex activates [this gene product] [SIGNOR; PMID 34199813]
123. UBC+UBE2L5 complex activates [this gene product] [SIGNOR; PMID 34199813]
124. UBC+UBE2L6 complex activates [this gene product] [SIGNOR; PMID 34199813]
125. UBC+UBE2M complex activates [this gene product] [SIGNOR; PMID 34199813]
126. UBC+UBE2N complex activates [this gene product] [SIGNOR; PMID 34199813]
127. UBC+UBE2NL complex activates [this gene product] [SIGNOR; PMID 34199813]
128. UBC+UBE2Q1 complex activates [this gene product] [SIGNOR; PMID 34199813]
129. UBC+UBE2Q2 complex activates [this gene product] [SIGNOR; PMID 34199813]
130. UBC+UBE2R2 complex activates [this gene product] [SIGNOR; PMID 34199813]
131. UBC+UBE2S complex activates [this gene product] [SIGNOR; PMID 34199813]
132. UBC+UBE2T complex activates [this gene product] [SIGNOR; PMID 34199813]
133. UBC+UBE2U complex activates [this gene product] [SIGNOR; PMID 34199813]
134. UBC+UBE2V1 complex activates [this gene product] [SIGNOR; PMID 34199813]
135. UBC+UBE2V2 complex activates [this gene product] [SIGNOR; PMID 34199813]
136. UBC+UBE2W complex activates [this gene product] [SIGNOR; PMID 34199813]
137. UBC+UBE2Z complex activates [this gene product] [SIGNOR; PMID 34199813]
138. Binding partners, no direction known: PEX19 [HINT, HPRD, Lit-BM-17, SPIKE; PMID 10704444, 11390669, 12096124, 17145710]

Intercellular roles and location: intracellular, transmembrane

Target: PEX12
Identifier: O00623
Protein name: Peroxisome assembly protein 12